Signalling family: EGF signalling
Organism: Mus musculus
Source: CellChatDB v2

Ligand -> receptor pairs (+ joins subunits):
- Egf -> Egfr (secreted signaling; KEGG: mmu04012)
- Egf -> Egfr+Erbb2 (secreted signaling; KEGG: mmu04012)
- Tgfa -> Egfr (secreted signaling; KEGG: mmu04012)
- Tgfa -> Egfr+Erbb2 (secreted signaling; KEGG: mmu04012)
- Areg -> Egfr (secreted signaling; KEGG: mmu04012)
- Areg -> Egfr+Erbb2 (secreted signaling; KEGG: mmu04012)
- Btc -> Egfr (secreted signaling; KEGG: mmu04012)
- Btc -> Egfr+Erbb2 (secreted signaling; KEGG: mmu04012)
- Btc -> Erbb4 (secreted signaling; KEGG: mmu04012)
- Btc -> Erbb2+Erbb4 (secreted signaling; KEGG: mmu04012)
- Hbegf -> Egfr (secreted signaling; KEGG: mmu04012)
- Hbegf -> Egfr+Erbb2 (secreted signaling; KEGG: mmu04012)
- Hbegf -> Erbb4 (secreted signaling; KEGG: mmu04012)
- Hbegf -> Erbb2+Erbb4 (secreted signaling; KEGG: mmu04012)
- Ereg -> Egfr (secreted signaling; KEGG: mmu04012)
- Ereg -> Egfr+Erbb2 (secreted signaling; KEGG: mmu04012)
- Ereg -> Erbb4 (secreted signaling; KEGG: mmu04012)
- Ereg -> Erbb2+Erbb4 (secreted signaling; KEGG: mmu04012)

Ligand-side genes: Areg (Amphiregulin); Btc (Probetacellulin); Egf (Pro-epidermal growth factor); Ereg (Proepiregulin); Hbegf (Proheparin-binding EGF-like growth factor); Tgfa (Protransforming growth factor alpha)
Receptor genes: Egfr (Epidermal growth factor receptor); Erbb2 (Receptor tyrosine-protein kinase erbB-2); Erbb4 (Receptor tyrosine-protein kinase erbB-4)